Pathway: heme O biosynthesis
Organism: Ruthia magnifica subsp. Calyptogena magnifica

Class: Porphyrin-containing compound metabolism

Sub-pathway: heme O from protoheme
Step 1 of 1: Protoheme IX farnesyltransferase, gene cyoE (Rmag_0030), UniProt A1AV76, EC 2.5.1.141
  heme b + (2E,6E)-farnesyl diphosphate + H2O = Fe(II)-heme o + diphosphate [RHEA:28070]
  Location: Cell inner membrane; Multi-pass membrane protein
  Evidence for the pathway: by sequence model
